Compound: 3-Chloro-4-(dichloromethyl)-5-hydroxy-2(5H)-furanone
KEGG compound C19205

## Properties
* Formula: C5H3Cl3O3
* Exact mass: 215.9148
* Mol weight: 217.43

## Cross-references
* CAS: 77439-76-0
* PubChem: 124489877
